Caption: Schematic representation of the cell polarity and Ca2+ noncanonical Wnt signaling pathways. In the cell polarity pathway, activation of particular Frizzled receptors leads to cytoskeletal rearrangement via activation of Rho and Rac GTPases. In the Ca2+pathway, Wnt‐Frizzled receptor binding leads to increased intracellular Ca2+ concentrations from the endoplasmic reticulum. Under these conditions, nuclear factor‐κB (NF‐κB), cAMP responsive element binding, and nuclear factor associated with T cells transcription factors can translocate to the nucleus and promote an osteogenic gene profile. CamKII indicates Ca2+/calmodulin‐dependent protein kinase II; GSK3, glycogen synthase kinase‐3; IP3, inositol 1,4,5‐triphosphate; PIP2, phosphatidylinositol 4,5‐bisphosphate 2; PKC, protein kinase C; PLC, phospholipase C; and Ror2, receptor tyrosine kinaselike orphan receptor 2.
Paper: Atherosclerotic Calcification: Wnt Is the Hint. Isabella Albanese, et al. J Am Heart Assoc. 2018 Feb;7(4):e007356. PMC5850186, Figure 2
Pathway figure: The cell polarity and Ca2+ noncanonical Wnt signaling pathways
